osajin
Homo sapiens, Comparative Toxicogenomics Database, MeSH C485800

Osajin results in decreased expression of mRNA:
- AR, CYGB, DSG3, EGF, ESR2, HAS1, IGF1, IL1A, KL, MC1R, NOS2, PGR, POMC, PPARG, PTGER1, RAD23A, RXRA, SOD3, SRD5A2, TERT (PMID 20706672)

Osajin results in increased expression of mRNA:
- ACLY, AQP1, AQP3, CD44, CDH1, COL1A1, MT-CO1, FGF1, GRN, HSPB1, KRT5, NOS3, PLOD3, RARA, TPT1, TXN (PMID 20706672)
